PIP5K1B (phosphatidylinositol-4-phosphate 5-kinase, type I, beta)
Signalling relations curated in SPIKE. Organism: Homo sapiens.

Interacts with: MCRS1 (Y2H) [PMID 17145710, 17353931]; BTK [PMID 15046600]; SPOP (Y2H) [PMID 17145710, 17353931]; LAMTOR5 (Y2H) [PMID 16169070]; UTP14A (Y2H) [PMID 16169070]; KYAT3 (Y2H) [PMID 16169070]